Organism: Homo sapiens
Source: UniProt tissue, tissue

Members (3):
1. ARGFX, CFAP95, TEX19

Category: Undifferentiated embryonic stem cells